# CDK2AP1
Organism: Homo sapiens

Complexes listed under this subunit:
- CDK2AP1 x2 [PDB; PDB:2kw6]
- HT_DM_Cluster543: CDK2AP1, CDK2AP2, ZFPM1, ZFPM2 [Compleat; PMID 22036573]